Text mining of the figure suggests these Homo sapiens genes: VDR, ABCA12, ELOVL4, UGCG, CD14, SRC, FLG

Caption: The different layers of the epidermis, and the functions within those layers regulated by VDR and its coactivators. The basal layer of the epidermis (stratum basale) contains the stem cells that through proliferation provide the cells for the upper layers. As the keratinocytes leave the basal layer differentiation takes place with K1, K10, involucrin, and transglutaminase being expressed in the stratum spinosum, filaggrin and loricrin being expressed in the stratum granulosum. Lamellar bodies forming in the stratum granulosum inject their lipid content into the intercellular spaces between the stratum granulosum and stratum corneum to provide the water proofing for the permeability barrier. DRIP205 is most highly expressed in the stratum basale and spinosum where it participates with VDR in regulating proliferation in partnership with the wnt/β-catenin signaling pathway. Cyclin D1 and Gli 1 (a transcriptional factor for the hedgehog pathway) are regulated by VDR, DRIP205, and β-catenin. SRC3 on the other hand is found in highest concentration in the stratum granulosum where it participates with VDR in the regulation of terminal differentiation. SRC3 is critical for lipid processing and lamellar body formation required for formation of the permeability barrier as well as 1,25(OH)2D induction of cathelicidin and CD14 required for innate immunity
Paper: Vitamin D and the skin: Physiology and pathophysiology. Daniel D. Bikle. Rev Endocr Metab Disord. ;13(1):3-19. PMC3687803, F1
Pathway figure: Different layers of the epidermis, and the functions within those layers regulated by VDR and its coactivators
